((3-methoxythiophen-2-yl)methyl)((2-(9-(pyridin-2-yl)-6-oxaspiro(4.5)decan-9-yl)ethyl))amine
Mus musculus, Comparative Toxicogenomics Database, MeSH C586842

((3-methoxythiophen-2-yl)methyl)((2-(9-(pyridin-2-yl)-6-oxaspiro(4.5)decan-9-yl)ethyl))amine binds to protein:
- Oprm1 (PMID 23300227)

Interactions in context:
- [OPRM1 protein co-treated with ((3-methoxythiophen-2-yl)methyl)((2-(9-(pyridin-2-yl)-6-oxaspiro(4.5)decan-9-yl)ethyl))amine] results in increased activity of ARRB2 protein (PMID 23300227)

Effects on cell and tissue processes:
- [OPRM1 protein co-treated with ((3-methoxythiophen-2-yl)methyl)((2-(9-(pyridin-2-yl)-6-oxaspiro(4.5)decan-9-yl)ethyl))amine] results in increased cAMP biosynthetic process (PMID 23300227)
